Pathway figure: PTEN signaling in Treg cells
Paper: PTEN at the interface of immune tolerance and tumor suppression. Andrew Brandmaier, et al. Front Biol (Beijing). 2017 Jun;12(3):163-174. PMC5841164, Figure 1
Candidate Homo sapiens genes, from OCR of the figure and alias matching: APC, CD4, NRP1, PDK1, PTEN, FOXP3, FOXO1, EOS

Caption: PTEN signaling in Treg cells. The canonical PTEN-PI3K-AKT signaling pathway plays a central role in maintaining the identity of Treg cells and their lineage stability. PTEN antagonizes PI3K-mediated generation of the second messenger, PIP3, and subsequent AKT phosphorylation. Upon TCR engagement, activated AKT phosphorylates FOXO proteins (such as FOXO1) and prevents them from entering the nucleus. Nuclear exclusion of FOXO proteins abrogates their transcriptional activity as a partner for FOXP3, leading to Treg instability. Checkpoint molecules that mediate the PD-1-CK2-PTEN pathway and the NRP1-PTEN pathway help maintain the level of PTEN in Tregs. The PD-1 suppressive signal reduces the expression of CK2, which prevents CK2-mediated PTEN degradation. NRP1 is highly expressed on natural Treg cells. Upon interaction of NRP1 with its ligand, semaphorin-A, PTEN is recruited to the immunological synapse to antagonize PI3K and promote Treg stability.
